ICAM1 (intercellular adhesion molecule 1)
Signalling relations curated in SPIKE. Organism: Homo sapiens.

Upstream: MYC inhibits (-) ICAM1 by transcription regulation. MYC putative target genes [Zeller 2006, PMID 17093053]
Upstream: STAT1 activates (+) ICAM1 by transcription regulation [Yockell-Lelievre 2009, PMID 19935876]
Upstream: MIR221 inhibits (-) ICAM1. Luciferase activity assay [Hu 2010, PMID 20110463]
Upstream: AP-1_I activates (+) ICAM1 by transcription regulation [Yuan 2001, PMID 11786300] [Blaber 2003, PMID 12506144]
Upstream: NFkB activates (+) ICAM1 by transcription regulation [van de Stolpe A 1994, PMID 7907090]
Interacts with: UBC (IP) [PMID 17174307]; EGFR (Y2H) [PMID 17145710]; ITGB2 (IP) [PMID 16189514]; ITGAL (IP) [PMID 16189514]; FGG (IP) [PMID 16189514]; IL2RG (IP) [PMID 16189514]; EZR (IP) [PMID 16189514]